Regulator: CADPS2
Type: protein
Organism: Homo sapiens
Identifier: Q86UW7
Protein name: Calcium-dependent secretion activator 2

Targets:
- CADPS2 up-regulates the activity of SNAP25 by binding; target in SNARE_complex. PMID 24363652
- CADPS2 up-regulates the activity of STX1A by binding; target in SNARE_complex. PMID 24363652
- CADPS2 up-regulates the activity of VAMP2 by binding; target in SNARE_complex. PMID 24363652